alpha-dystroglycan glycosylation (MetaCyc pathway; reactions matched in BKMS-react)

1. CTP + D-ribitol 5-phosphate = diphosphate + CDP-ribitol
   enzyme: D-ribitol-5-phosphate cytidylyltransferase (EC 2.7.7.40) [Homo sapiens CRPPA; Mus musculus Crppa]
   note: natural substrates
   ids: KEGG R02921; MetaCyc 2.7.7.40-RXN; SABIO-RK 2780; BRENDA BR48082
2. CDP-ribitol + 3-O-[N-acetyl-beta-D-galactosaminyl-(1rarr3)-N-acetyl-beta-D-glucosaminyl-(1rarr4)-6-phospho-alpha-D-mannosyl)]-Ser/Thr-[protein] = CMP + 3-O-[Rbo5P-3-betaGalNAc-(1rarr3)-betaGlucNAc-(1rarr4)-(P6)-O-alphaMan]-Ser/Thr-[protein] + H+
   enzyme:  (EC 2.7.8)
   note: natural substrates, protein
   ids: MetaCyc RXN-19400
3. UDP-alpha-D-xylose + 3-O-[Rib-ol-P-Rib-ol-P-3-beta-D-GalNAc-(1rarr3)-beta-D-GlcNAc-(1rarr4)-O-6-P-alpha-D-Man]-Ser/Thr-[protein] = UDP + 3-O-[beta-Xyl-(1rarr4)-(Rbo5P)2-3-betaGalNAc-(1rarr3)-betaGlucNAc-(1rarr4)-(P6)-O-alphaMan]-Ser/Thr-[protein] + H+
   enzyme: alpha-dystroglycan beta1,4-xylosyltransferase (EC 2.4.2.61) [Homo sapiens RXYLT1; Mus musculus Rxylt1]
   note: natural substrates, protein
   ids: MetaCyc RXN-19402
4. UDP-alpha-D-xylose + 3-O-[beta-GlcA(1rarr4)-beta-Xyl-(1rarr4)-(Rbo5P)2-3-betaGalNAc-(1rarr3)-betaGlucNAc-(1rarr4)-(P6)-O-alphaMan]-Ser/Thr-[protein] = UDP + 3-O-[alpha-Xyl-(1rarr3)-beta-GlcA(1rarr4)-beta-Xyl-(1rarr4)-(Rbo5P)2-3-betaGalNAc-(1rarr3)-betaGlucNAc-(1rarr4)-(P6)-O-alphaMan]-Ser/Thr-[protein] + H+
   enzyme:  (EC 2.4.2)
   note: natural substrates, protein
   ids: MetaCyc RXN-19404
5. glycan moiety of alpha-dystroglycan + UDP-alpha-D-xylose + UDP-alpha-D-glucuronate = glycan moiety of alpha-dystroglycan + UDP + H+
   enzyme: no enzyme assigned
   note: natural substrates
   ids: MetaCyc RXN-19406
6. UDP-alpha-D-glucuronate + 3-O-[beta-Xyl-(1rarr4)-(Rbo5P)2-3-betaGalNAc-(1rarr3)-betaGlucNAc-(1rarr4)-(P6)-O-alphaMan]-Ser/Thr-[protein] = UDP + 3-O-[beta-GlcA(1rarr4)-beta-Xyl-(1rarr4)-(Rbo5P)2-3-betaGalNAc-(1rarr3)-betaGlucNAc-(1rarr4)-(P6)-O-alphaMan]-Ser/Thr-[protein] + H+
   enzyme:  (EC 2.4.1)
   note: natural substrates, protein
   ids: MetaCyc RXN-19403
7. UDP-alpha-D-glucuronate + 3-O-[alpha-Xyl-(1rarr3)-beta-GlcA(1rarr4)-beta-Xyl-(1rarr4)-(Rbo5P)2-3-betaGalNAc-(1rarr3)-betaGlucNAc-(1rarr4)-(P6)-O-alphaMan]-Ser/Thr-[protein] = UDP + 3-O-[beta-GlcA-(1rarr3)-alpha-Xyl-(1rarr3)-beta-GlcA(1rarr4)-beta-Xyl-(1rarr4)-(Rbo5P)2-3-betaGalNAc-(1rarr3)-betaGlucNAc-(1rarr4)-(P6)-O-alphaMan]-Ser/Thr-[protein] + H+
   enzyme:  (EC 2.4.1)
   note: natural substrates, protein
   ids: MetaCyc RXN-19405
8. CDP-ribitol + 3-O-[Rbo5P-3-betaGalNAc-(1rarr3)-betaGlucNAc-(1rarr4)-(P6)-O-alphaMan]-Ser/Thr-[protein] = CMP + 3-O-[Rib-ol-P-Rib-ol-P-3-beta-D-GalNAc-(1rarr3)-beta-D-GlcNAc-(1rarr4)-O-6-P-alpha-D-Man]-Ser/Thr-[protein] + H+
   enzyme:  (EC 2.7.8)
   note: natural substrates, protein
   ids: MetaCyc RXN-19401
Gene names in square brackets are Swiss-Prot proteins with that EC number.